silychristin
Homo sapiens, Comparative Toxicogenomics Database, MeSH C015504

Silychristin results in decreased activity of protein:
- CA1, CA2 (PMID 28445001)

Silychristin results in increased expression of protein:
- ABCA1 (PMID 26729088)

Silychristin results in increased phosphorylation of protein:
- VASP (PMID 29439388)

Interactions in context:
- silychristin inhibits the reaction [IL1B protein results in increased expression of IFNG mRNA] (PMID 28914761)
- silychristin inhibits the reaction [IL1B protein results in increased secretion of IFNG protein] (PMID 28914761)
- silychristin inhibits the reaction [IL1B protein results in increased expression of TNF mRNA] (PMID 28914761)
- silychristin inhibits the reaction [IL1B protein results in increased secretion of IL2 protein] (PMID 28914761)
- silychristin inhibits the reaction [IL1B protein results in increased secretion of TNF protein] (PMID 28914761)
- silychristin inhibits the reaction [Adenosine Diphosphate results in increased secretion of PF4 protein] (PMID 29439388)

Effects on cell and tissue processes:
- silychristin inhibits the reaction [IL1B protein results in increased leukocyte cell-cell adhesion], in Leukocytes, Blood Platelets (PMID 28914761)
- silychristin inhibits the reaction [Adenosine Diphosphate results in increased platelet aggregation], in Blood Platelets (PMID 29439388)
- silychristin inhibits the reaction [[Adenosine Diphosphate results in increased protein secretion by platelet] which results in increased secretion of PF4 protein], in Blood Platelets (PMID 29439388)
